Protein: Eif2ak3 (eukaryotic translation initiation factor 2 alpha kinase 3)
Species: Mus musculus
Database: PhosphoSitePlus regulatory sites
Protein type: EC 2.7.11.1; KINASE; Kinase, protein; Membrane protein, integral; Protein kinase, Other; Protein kinase, Ser/Thr (non-receptor); Translation
UniProt: Q9Z2B5

Modified sites with a known effect (4):
- Y561 phosphorylation: QCQTESKyDSVSADV | function: molecular association, regulation; activity, inhibited | process: apoptosis, inhibited | protein binding: NCK1 (induced); NCK2 (induced) | note: inhibits its activity and signaling; enhances insulin secretion and production | PMID 24371088; 29941454
- Y615 phosphorylation: NKVDDCNyAIKRIRL | domain Pkinase | function: enzymatic activity, induced | process: translation, altered | note: regulates translation through the phosphorylation of eIF2A at S51 | PMID 17998206
- T799 phosphorylation: YTRSREGtSSSIVFE | function: molecular association, regulation; enzymatic activity, inhibited | process: apoptosis, induced; apoptosis, inhibited | protein binding: Elf-2 (disrupted) | note: Phosphorylation inactivates PERK, promoting proapoptotic effects of Akt.; PERK-elf2a sugnaling in neurodegenerative diseases | PMID 21954288; 32788341
- T980 phosphorylation: MPAYATHtGQVGTKL | domain Pkinase | process: apoptosis, induced; translation, inhibited | PMID 34244887; 34647267
